Text mining of the figure suggests these Homo sapiens genes: ACTA1, ACTB, ACTG1, CDC42, ACTG2, ACTA2, ACTC1

Caption: The actin cytoskeleton as a downstream part of signal transduction in regulating polarized morphogenesis. A model is presented in which the central pathways to the actin cytoskeleton regulating endocytosis and secretion are incorporated via Cdc42 into the morphogenetic cascade of C. albicans. Ras1-induced signaling activates the cAMP pathway and a MAP kinase cascade that activates hypha-specific gene expression and may also lead to activation of the Cdc42 module. Defects in the actin cytoskeleton machinery affecting either endocytosis (e.g., via Wal1) or polarisome function (e.g., via Bni1 or Spa2) inhibit mycelial development, indicating the relevance of membranous vesicle transport and cycling for polarized growth. The dashed arrow connecting Cdc42 and Wal1 is to indicate the fact that Wal1 lacks a G protein binding domain and can thus be activated only indirectly by Cdc42. Some other pathways regulating gene expression upon hyphal induction, e.g., the Tup1/Nrg1/Rbf1 pathway and the pH-Rim101 pathway, have been omitted for clarity.
Paper: Ras1-Induced Hyphal Development in Candida albicans Requires the Formin Bni1. Ronny Martin, et al. Eukaryot Cell. 2005 Oct;4(10):1712-1724. PMC1265897, F8
Pathway figure: The actin cytoskeleton as a downstream part of signal transduction in regulating polarized morphogenesis
